NOC 12
Homo sapiens, Comparative Toxicogenomics Database, MeSH C118603

Effects on cell and tissue processes:
- NOC 12 results in increased apoptotic DNA fragmentation, in Nervous System, Cell Line, Tumor (PMID 10395028)
- NOC 12 results in increased cell death, in Nervous System, Cell Line, Tumor (PMID 10395028)
